LINC01778 (Homo sapiens): relations recorded in Comparative Toxicogenomics Database

LINC01778 is affected by S-(1,2-dichlorovinyl)-L-cysteine [PMID 35811015]; aristolochic acid A [PMID 33212167]; gold molecular entity [PMID 34973136].